# 1-O-alkyl-2-acyl-glycero-3-phosphoinositol

SwissLipids class SLM:000001159.
Abbreviation: PI(O-)
Synonyms: Phosphatidylinositol (O-)
Parent class: Monoalkylmonoacylglycero-3-phosphoinositol
Formula: C10H16O12PR2
SMILES: OC1C(O)C(O)C(OP([O-])(=O)OCC(CO([*]))OC([*])=O)C(O)C1O
ChEBI: CHEBI:78876
Subclasses: 1-O-alkyl-2-acyl-sn-glycero-3-phospho-1D-myo-inositol
Lipid structures in the class: 1024